D-Camphor (cpd00601) in ModelSEED biochemistry

formula C10H16O, charge 0, mass 152.0; SMILES CC1(C)[C@@H]2CC[C@@]1(C)C(=O)C2; InChIKey DSSYKIVIOFKYAU-XCBNKYQSSA-N

Synonyms: (+)-Camphor; (+)-bornan-2-one; (+)-camphor; (1R,4R)-camphor; (1R)-(+)-camphor; (1R,4R)-1,7,7-trimethylbicyclo[2.2.1]heptan-2-one; (R)-(+)-camphor; (R)-camphor

KEGG C00808; MetaCyc CPD-862; ChEBI 15396

Formed in:
- NAD + d-Borneol <=> NADH + H+ + D-Camphor (rxn02110, EC 1.1.1.198)
- NAD + (-)-Borneol <=> NADH + H+ + D-Camphor (rxn15382, EC 1.1.1.227)
- NAD + (1R,2S,4R)-borneol <=> NADH + H+ + D-Camphor (rxn49132)
Consumed in:
- O2 + D-Camphor + Putidaredoxin <=> H2O + (+)-exo-5-Hydroxycamphor + Oxidized putidaredoxin (rxn06496, EC 1.14.15.1)
- O2 + 2 H+ + D-Camphor + Reduced-Putidaredoxins <=> H2O + (+)-exo-5-Hydroxycamphor + Oxidized-Putidaredoxins (rxn20737, EC 1.14.15.1)
- NADPH + O2 + H+ + D-Camphor => H2O + NADP + (+)-6-exo-hydroxycamphor (rxn23582, EC 1.14.13.-, 1.14.13.161)
- O2 + 2 H+ + D-Camphor + Reduced-Putidaredoxins <=> H2O + (+)-6-endo-hydroxycamphor + Oxidized-Putidaredoxins (rxn23584, EC 1.14.15.-)
- NADPH + O2 + H+ + D-Camphor => H2O + NADP + (+)-6-exo-Hydroxycamphor (rxn39981, EC 1.14.13.161)
- O2 + D-Camphor + Putidaredoxin <=> H2O + Oxidized putidaredoxin + (+)-6-endo-Hydroxycamphor (rxn39983, EC 1.14.15.10)
- O2 + 2 H+ + D-Camphor + 2 Reduced-Putidaredoxins <=> H2O + (+)-exo-5-Hydroxycamphor + 2 Oxidized-Putidaredoxins (rxn40489, EC 1.14.15.1)
- O2 + 2 H+ + D-Camphor + 2 Reduced-Putidaredoxins <=> H2O + (+)-6-endo-hydroxycamphor + 2 Oxidized-Putidaredoxins (rxn48455, EC 1.14.15.10)
- O2 + 2 H+ + D-Camphor + 2 reduced [2Fe-2S]-[putidaredoxin] <=> H2O + (+)-exo-5-Hydroxycamphor + 2 oxidized [2Fe-2S]-[putidaredoxin] (rxn48840)
- O2 + 2 H+ + D-Camphor + 2 reduced [2Fe-2S]-[putidaredoxin] <=> H2O + (+)-6-endo-hydroxycamphor + 2 oxidized [2Fe-2S]-[putidaredoxin] (rxn50136)